Possible Homo sapiens genes, matched automatically to the figure's text: TLR3, MYD88, TLR4, TRAF6, CGAS, IRF3

Caption: Interaction between the cGAS-STING and TLR signaling pathways. Upon sensing extracellular or damage-derived nucleic acids, TLR3 and TLR4 activate distinct adaptor proteins to initiate downstream signaling. In as, this cascade amplifies NF-κB signaling, leading to the release of cytokines such as TNF-α, IL-6, and IL-1β. MyD88, however, exerts an inhibitory effect on TLR3 signaling by selectively suppressing IKKε-dependent IRF3 activation, preventing uncontrolled inflammation (balancing of pro-inflammatory and anti-inflammatory). Notably, RBAP attenuates TLR4 activity, indirectly dampening cGAS-STING-mediated inflammatory signaling and reducing foam cell formation
Paper: Research progress on the mechanisms of cGAS-STING signaling in immune cell infiltration associated with vascular remodeling. Xiaoyu Zhang, et al. J Transl Med. 2026;24(NA). PMC12836951, F2
Pathway figure: Interaction between the cGAS-STING and TLR signaling pathways
